MNXR161041: Phospholipase A2(C18:1,C18:2)

Reaction: Lysophosphatidyl choline(plasmodium,C18:1) (MNXM1093303) + (9Z,12Z)-octadecadienoate (MNXM1108069) = Phosphatidyl choline(plasmodium,C18:1,C18:2) (MNXM1093831) + H2O (WATER)
Not balanced or not checked.
Compounds:
- Lysophosphatidyl choline(plasmodium,C18:1) (MNXM1093303; biggM:lpchol_pf_18_1)
- (9Z,12Z)-octadecadienoate (MNXM1108069; chebi:30245), C18H31O2, charge -1, SMILES CCCCC/C=C\C/C=C\CCCCCCCC(=O)[O-]
- Phosphatidyl choline(plasmodium,C18:1,C18:2) (MNXM1093831; biggM:pchol_pf_18_1_18_2)
- H2O (WATER; mnx:WATER), H2O, charge 0, SMILES [H]O[H]

The same reaction in each source database:
- BiGG PLA2_2_18_1_18_4 (Phospholipase A2(C18:1,C18:2)): H+ + Linoleic acid (all cis C18:2) n-6 + Lysophosphatidyl choline(plasmodium,C18:1) = H2O H2O + Phosphatidyl choline(plasmodium,C18:1,C18:2)
